MNXR148847: ganglioside galactosyltransferase

Reaction: UDP + GM1 = GM2 + UDP-D-galactose
Not balanced or not checked.
Compounds:
- UDP (MNXM1102130; keggG:G10619)
- GM1 (MNXM727106; keggG:G00110)
- GM2 (MNXM727117; keggG:G00109)
- UDP-D-galactose (MNXM741191; keggG:G10609)
EC numbers: 2.4.1.62 (ganglioside galactosyltransferase)

The same reaction in each source database:
- KEGG R05941: UDP-D-galactose + GM2 <=> UDP + GM1
